MNXR206170: reaction in the MetaNetX namespace

Reaction: 5 diphosphate + octaprenyl diphosphate = (2E,6E)-farnesyl diphosphate + 3 H(+) + 5 isopentenyl diphosphate
Mass and charge balanced.

The same reaction in each source database:
- VMH OCTDPS: 5 Isopentenyl diphosphate + Farnesyl diphosphate => 5 Diphosphate + all-trans-Octaprenyl diphosphate
